ZSWIM8-AS1 (Homo sapiens): relations recorded in Comparative Toxicogenomics Database

ZSWIM8-AS1 is affected by rotenone [PMID 29955902].